MNXR159854: O-antigen group O:17 polymerase yielding a short O antigen length (15 repeat units)

Reaction: Periplasmic O antigen group O:17 polysaccharide with a short chain length (15 repeat units) (MNXM1092296) + 4 undecaprenyl diphosphate (MNXM1364680) = 5 Periplasmic O antigen group O:3 10 repeat unit on undecaprenyl diphosphate carrier (MNXM1094354)
Not balanced or not checked.
Compounds:
- Periplasmic O antigen group O:17 polysaccharide with a short chain length (15 repeat units) (MNXM1092296; biggM:OA17_ST)
- undecaprenyl diphosphate (MNXM1364680; chebi:53042), C55H92O7P2, charge 0, SMILES CC(C)=CCCC(C)=CCCC(C)=CCCC(C)=CCCC(C)=CCCC(C)=CCCC(C)=CCCC(C)=CCCC(C)=CCCC(C)=CCCC(C)=CCOP(=O)(O)OP(=O)(O)O
- Periplasmic O antigen group O:3 10 repeat unit on undecaprenyl diphosphate carrier (MNXM1094354; biggM:udcdpgal_a1_3_rmn_a1_4_manac)

The same reaction in each source database:
- BiGG OA17PST (O-antigen group O:17 polymerase yielding a short O antigen length (15 repeat units)): 4 Undecaprenyl diphosphate + Periplasmic O antigen group O:17 polysaccharide with a short chain length (15 repeat units) = 5 Periplasmic O antigen group O:3 10 repeat unit on undecaprenyl diphosphate carrier
